MNXR196574: reaction in the MetaNetX namespace

Reaction: 4-carboxy-2-hydroxyhexa-2,4-dienedioic acid (MNXM1365050) + methanol (MNXM729799) = 4-carboxy-2-hydroxy-6-methoxy-6-oxohexa-2,4-dienoate (MNXM1371958) + 2 H(+) (MNXM1) + H2O (WATER)
Mass and charge balanced.
Compounds:
- 4-carboxy-2-hydroxyhexa-2,4-dienedioic acid (MNXM1365050; chebi:16321), C7H6O7, charge 0, SMILES O=C(O)/C=C(/C=C(\O)C(=O)O)C(=O)O
- methanol (MNXM729799; chebi:17790), CH4O, charge 0, SMILES [H]OC([H])([H])[H]
- 4-carboxy-2-hydroxy-6-methoxy-6-oxohexa-2,4-dienoate (MNXM1371958; metacycM:CPD-13530), C8H6O7, charge -2, SMILES COC(=O)/C=C(/C=C(\O)C(=O)[O-])C(=O)[O-]
- H(+) (MNXM1; mnx:PROTON), H, charge 1, SMILES [H+]
- H2O (WATER; mnx:WATER), H2O, charge 0, SMILES [H]O[H]
EC numbers: 3.1.1

The same reaction in each source database:
- MetaCyc RXN-10893: 4-carboxy-2-hydroxy-6-methoxy-6-oxohexa-2,4-dienoate + H2O => (1Z,3Z)-4-hydroxybuta-1,3-diene-1,2,4-tricarboxylate + methanol + H+
